Pathway: peptidoglycan recycling
Organism: Shewanella oneidensis (strain ATCC 700550 / JCM 31522 / CIP 106686 / LMG 19005 / NCIMB 14063 / MR-1)

Class: Cell wall biogenesis

Member: Anhydro-N-acetylmuramic acid kinase, gene anmK (SO_1313), UniProt Q8EHB5, EC 2.7.1.170
  1,6-anhydro-N-acetyl-beta-muramate + ATP + H2O = N-acetyl-D-muramate 6-phosphate + ADP + H(+) [RHEA:24952]
  Function: Catalyzes the specific phosphorylation of 1,6-anhydro-N-acetylmuramic acid (anhMurNAc) with the simultaneous cleavage of the 1,6-anhydro ring, generating MurNAc-6-P. Is required for the utilization of anhMurNAc either imported from the medium or derived from its own cell wall murein, and thus plays a role in cell wall recycling.
  Evidence for the pathway: by sequence model
Member: Beta-hexosaminidase, gene nagZ (SO_2250), UniProt Q8EEW2, EC 3.2.1.52
  Hydrolysis of terminal non-reducing N-acetyl-D-hexosamine residues in N-acetyl-beta-D-hexosaminides.
  Location: Cytoplasm
  Evidence for the pathway: by sequence model
